Category: TMEM132;Unknown_function
Organism: Homo sapiens
Source: Surfaceome, subclasses

Members (5):
- TMEM132A, TMEM132B, TMEM132C, TMEM132D, TMEM132E